MNXR185083: reaction in the MetaNetX namespace

Reaction: parthenolide + Flavin + H2O = Reduced flavin + O2 + (+)-costunolide
Not balanced or not checked.
Compounds:
- parthenolide (MNXM1371903; seedM:cpd34929), C15H20O3, charge 0, SMILES C=C1C(=O)O[C@@H]2[C@H]3O[C@]3(C)CC/C=C(/C)CC[C@@H]12
- Flavin (MNXM729101; seedM:cpd11630), C12H9N4O2*, charge 0, SMILES [*]N1C2=CC(C)=C(C)C=C2N=C2C(=O)NC(=O)N=C21
- H2O (WATER; mnx:WATER), H2O, charge 0, SMILES [H]O[H]
- Reduced flavin (MNXM728242; seedM:cpd21035), C12H11N4O2*, charge 0, SMILES [*]N1C2=CC(C)=C(C)C=C2NC2C(=O)NC(=O)N=C21
- O2 (MNXM735438; chebi:15379), O2, charge 0, SMILES O=O
- (+)-costunolide (MNXM735753; chebi:3900), C15H20O2, charge 0, SMILES C=C1C(=O)O[C@@H]2/C=C(\C)CC/C=C(\C)CC[C@@H]12

The same reaction in each source database:
- ModelSEED rxn43322: O2 + Costunolide + Reduced flavin = H2O + H+ + Flavin + parthenolide
